Kinetic measurements of one enzymatic reaction
Bombyx mori: Phosphoric monoester hydrolases (EC 3.1.3), EPP (Q7YTB0). Source: Purification, kinetic characterization, and molecular cloning of a novel enzyme ecdysteroid-phosphate phosphatase (PMID 12721294).
  - forward direction; rate law Michaelis-Menten; pH 7.5, 37 °C; kcat/Km(20-Hydroxyecdysone 22-phosphate) 7.64e+05 M^-1 s^-1, kcat 14.57 s^-1, Vmax 0.0003205 mol s^-1 g^-1, Km(20-Hydroxyecdysone 22-phosphate) 1.923e-05 M, concentration(20-Hydroxyecdysone 22-phosphate) 4e-07 to 0.0002048 M

Reaction: H2O + 20-Hydroxyecdysone 22-phosphate <-> Phosphate + 20-Hydroxyecdysone (SABIO-RK)
MetaNetX Reaction: MNXR132989